MNXR114855: protein-Nomega-(1-hydroxy-2-oxopropyl)-L-arginine hydrolase

Reaction: Protein-L-arginine + H(+) + lactate = Protein Nomega-(1-hydroxy-2-oxopropyl)-L-arginine + H2O
Mass and charge balanced.
Compounds:
- Protein-L-arginine (MNXM146517; keggC:C00613), C7H13N5O2*2, charge 0, SMILES [*]NC(=O)[C@H](CCCNC(=N)N)NC([*])=O
- H(+) (MNXM1; mnx:PROTON), H, charge 1, SMILES [H+]
- lactate (MNXM733758; chebi:24996), C3H5O3, charge -1, SMILES CC(O)C(=O)[O-]
- Protein Nomega-(1-hydroxy-2-oxopropyl)-L-arginine (MNXM168928; keggC:C21466), C10H17N5O4*2, charge 0, SMILES [*]NC(=O)[C@H](CCCNC(=N)NC(O)C(C)=O)NC([*])=O
- H2O (WATER; mnx:WATER), H2O, charge 0, SMILES [H]O[H]
EC numbers: 3.5.1.124 (protein deglycase)

The same reaction in each source database:
- KEGG R11562 (protein-Nomega-(1-hydroxy-2-oxopropyl)-L-arginine hydrolase): Protein Nomega-(1-hydroxy-2-oxopropyl)-L-arginine + H2O <=> Protein-L-arginine + Lactate
